# Aluminum subacetate Drug Metabolism (SMP0130623, PW132291)

Organism: Homo sapiens
Category: Metabolite Pathway / Metabolic

## Summary
Aluminum subacetate is a drug that is not metabolized by the human body as determined by current research and biotransformer analysis. Aluminum subacetate passes through the liver and is then excreted from the body mainly through the kidney.

## Proteins
Solute carrier organic anion transporter family member 1B1 (SLCO1B1, Q9Y6L6)

## Compounds and other labels in the diagram
Aluminum; Liver

## References
PMID 29126136, PMID 10358072, PMID 10601278, PMID 10644574